MNXR159897: O-antigen group O:2 polymerase yielding a very long O antigen chain length (100 repeat units)

Reaction: Periplasmic O antigen group O:2 polysaccharide with a very long chain length (100 repeat units) (MNXM1092315) + 99 undecaprenyl diphosphate (MNXM1364680) = 100 Periplasmic O antigen group O:2 repeat unit on undecaprenyl diphosphate carrier (MNXM1094352)
Not balanced or not checked.
Compounds:
- Periplasmic O antigen group O:2 polysaccharide with a very long chain length (100 repeat units) (MNXM1092315; biggM:OA2_VL)
- undecaprenyl diphosphate (MNXM1364680; chebi:53042), C55H92O7P2, charge 0, SMILES CC(C)=CCCC(C)=CCCC(C)=CCCC(C)=CCCC(C)=CCCC(C)=CCCC(C)=CCCC(C)=CCCC(C)=CCCC(C)=CCCC(C)=CCOP(=O)(O)OP(=O)(O)O
- Periplasmic O antigen group O:2 repeat unit on undecaprenyl diphosphate carrier (MNXM1094352; biggM:udcdpgal_a1_3_rmn_a1_4_man_a1_3_par)

The same reaction in each source database:
- BiGG OA2PVL (O-antigen group O:2 polymerase yielding a very long O antigen chain length (100 repeat units)): 99 Undecaprenyl diphosphate + Periplasmic O antigen group O:2 polysaccharide with a very long chain length (100 repeat units) = 100 Periplasmic O antigen group O:2 repeat unit on undecaprenyl diphosphate carrier
